Text mining of the figure suggests these Homo sapiens genes: ASL, ADSL, ATIC, ATP8A2, WDTC1, PPAT, COASY, NR4A1, S100A6, GARS1, GART, AIR, AIRN, IMPA1, BRAP, PFAS

Caption: aSAICAR synthetase (PurC) catalyzes seventh step in the biosynthetic pathway which transforms CAIR (carboxyaminoimidazole ribonucleotide) into SAICAIR (succinylaminoimidazole carboxyamide ribonucleotide) using ATP and L-aspartate.
Paper: Development of Inhibitors of SAICAR Synthetase (PurC) from Mycobacterium abscessus Using a Fragment-Based Approach. Sitthivut Charoensutthivarakul, et al. ACS Infect Dis. ;8(2):296-309. PMC7614835, S1
Pathway figure: Purine Biosynthetic Pathway, the Pathway Transforms PRPP (Phosphoribosyl Pyrophosphate) into IMP (Inosine Monophosphate) in 10 Biosynthetic Stepsa
